Pathway: 3-deoxy-D-manno-octulosonate biosynthesis
Organism: Chlamydia trachomatis serovar L2b (strain UCH-1/proctitis)

Class: Carbohydrate biosynthesis

Sub-pathway: 3-deoxy-D-manno-octulosonate from D-ribulose 5-phosphate
Step 2 of 3: 2-dehydro-3-deoxyphosphooctonate aldolase, gene kdsA (CTLon_0024), UniProt B0BAB0, EC 2.5.1.55
  D-arabinose 5-phosphate + phosphoenolpyruvate + H2O = 3-deoxy-alpha-D-manno-2-octulosonate-8-phosphate + phosphate [RHEA:14053]
  Location: Cytoplasm
  Evidence for the pathway: by sequence model
